Organism: Homo sapiens

Regulation collected from pathway and interaction resources:
PINK1 (Serine/threonine-protein kinase PINK1, mitochondrial) inhibits [this gene product] [PhosphoSite, REACH, SIGNOR, Sparser; PMID 24328763, 25132912, 26611876, 26992930, 28190190, 28684211, 29674596, 29971063, 32161906, 32214047, 32478067, 32671064, 33546409, 34275172]
PRKN (E3 ubiquitin-protein ligase parkin) inhibits [this gene product] [BioGRID, HINT, KEGG, KEGG-MEDICUS, SIGNOR; PMID 29921586, 23620051, 29676259, 33730565, 20871098]
MARCHF5 (E3 ubiquitin-protein ligase MARCHF5) activates [this gene product] [BioGRID, HINT, HPRD, IntAct, SIGNOR, SPIKE; PMID 26210454, 16936636, 23727017, 33961781]
MAPK8 (Mitogen-activated protein kinase 8) inhibits [this gene product] [SIGNOR, Sparser; PMID 32671064, 34168551, 22748923]
HUWE1 (E3 ubiquitin-protein ligase HUWE1) inhibits [this gene product] [BioGRID, SIGNOR; PMID 22748923, 30217973]
AMFR (E3 ubiquitin-protein ligase AMFR) inhibits [this gene product] [SIGNOR; PMID 23427266]
MAPK9 (Mitogen-activated protein kinase 9) inhibits [this gene product] [PhosphoSite, SIGNOR, iPTMnet; PMID 22748923]
PRKACA (cAMP-dependent protein kinase catalytic subunit alpha) acts on [this gene product] [PhosphoSite; PMID 34275172]
Signalling regulators without a cited paper, each activates [this gene product]: FN1 [Wang]
ESRRA (Steroid hormone receptor ERR1) induces transcription of [this gene product] [ExTRI, NTNU.Curated; PMID 18974884, 19448711]
KLF4 (Krueppel-like factor 4) induces transcription of [this gene product] [ExTRI, NTNU.Curated; PMID 20711222]
PPARD (Peroxisome proliferator-activated receptor delta) induces transcription of [this gene product] [ExTRI, NTNU.Curated; PMID 19265701]
PPARG (Peroxisome proliferator-activated receptor gamma) induces transcription of [this gene product] [GOA; PMID 29182484]
PPARGC1A (Peroxisome proliferator-activated receptor gamma coactivator 1-alpha) induces transcription of [this gene product] [TRRUST; PMID 17828388]
SMARCA4 (SWI/SNF-related matrix-associated actin-dependent regulator of chromatin subfamily A member 4) regulates transcription of [this gene product] [PAZAR; PMID 19505939]
hsa-miR-106a targets the mRNA of [this gene product] [miRTarBase; PMID 27565029]
hsa-miR-106b targets the mRNA of [this gene product] [miRTarBase; PMID 23954742]
hsa-miR-195-3p targets the mRNA of [this gene product] [miRTarBase; PMID 27693395]
Phosphorylation at Ser27 by MAPK8 [SIGNOR, Sparser; PMID 32671064, 34168551, 22748923]; MAPK9 [PhosphoSite, SIGNOR; PMID 22748923]
Phosphorylation at Ser442 by PINK1 [PhosphoSite, REACH, SIGNOR, Sparser; PMID 24328763, 25132912, 26611876, 28190190, 28684211, 29674596, 29971063, 32161906, 32478067, 32671064, 33546409, 34275172]; PRKACA [PhosphoSite]
Binding partners, no direction known: BAK1 [Cui2007, HINT, SPIKE; PMID 17606912, 19168699]; MAVS [BioGRID, HINT, InnateDB; PMID 20661427, 19690333]; MFN1 [BioGRID, HINT, IntAct; PMID 27713096, 19052620, 33961781, 35271311]; [this gene product] [BioGRID, HINT; PMID 31416892, 19052620, 31664033]

Intercellular roles and location: intracellular, receptor, transmembrane, transmembrane predicted

Target: MFN2
Identifier: O95140
Protein name: Mitofusin-2